Ortholog: Autographiviridae acetyltransferase
KEGG ortholog K27573

[Functional classification]
  KEGG Orthology (KO) > Not Included in Pathway or Brite > Unclassified: genetic information processing > Viral proteins
